# Rex regulon

Organism: Staphylococcus aureus subsp. aureus N315
Source: RegPrecise 3
Regulator type: Transcription factor
Regulation mode: repressor
Size: 33 genes in 17 operons
Method: comparative genomics reconstruction; positions are relative to the first gene's start codon

Regulated operons:
- vicR-vicK. Site: CTGTGATTTTTTACACAA at -79 (score 4.9). Genes: vicR (SA0017): cell wall homeostasis regulation two-component system, response regulator; vicK (SA0018): cell wall homeostasis regulation two-component system, sensor kinase.
- srrA-srrB. Site: TTGAGAATTTTTTCACAA at -103 (score 5.6). Genes: srrA (SA1323): Staphylococcal respiratory response protein SrrA; srrB (SA1322): Staphylococcal respiratory response protein SrrB.
- SA2268. Site: TTGTGAAATACATCACAA at -129 (score 5.7). Genes: SA2268: conserved hypothetical protein.
- pflB-pflA. Site: ATGTGAAAAAAATCACAA at -96 (score 6). Genes: pflB (SA0218): Pyruvate formate-lyase (EC 2.3.1.54); pflA (SA0219): Pyruvate formate-lyase activating enzyme (EC 1.97.1.4).
- nirR-nasD-nasE-nasF. Site: ATGTGATTCTTTTCACAA at -64 (score 5.3). Genes: nirR (SA2189): Sirohydrochlorin ferrochelatase (EC 4.99.1.4); nasD (SA2188): Nitrite reductase [NAD(P)H] large subunit (EC 1.7.1.4); nasE (SA2187): Nitrite reductase [NAD(P)H] small subunit (EC 1.7.1.4); nasF (SA2186): Uroporphyrinogen-III methyltransferase (EC 2.1.1.107).
- nirC. Site: TTGTGAAATTATTCACAA at -72 (score 6.2). Genes: nirC (SA0293): Formate/nitrite family of transporters.
- narK. Site: ATGTTCACTTTTTCACAA at -168 (score 4.6). Genes: narK (SA2176): nitrate-nitrite antiporter.
- narG-narH-narJ-narI-nreA-nreB-nreC. Site: TTGTGAAAAAATGTACAA at -107 (score 5.5). Genes: narG (SA2185): Respiratory nitrate reductase alpha chain (EC 1.7.99.4); narH (SA2184): Respiratory nitrate reductase beta chain (EC 1.7.99.4); narJ (SA2183): Respiratory nitrate reductase delta chain (EC 1.7.99.4); narI (SA2182): Respiratory nitrate reductase gamma chain (EC 1.7.99.4); nreA (SA2181): control of nitrate reduction protein NreA; nreB (SA2180): nitrate respiration regulation two-component system, sensor histidine kinase NreB; nreC (SA2179): two-component response regulator NreC.
- lctP. Site: TTGTGAAAAAAATCACAT at -124 (score 6). Genes: lctP (SA2156): L-lactate permease.
- ldh. Sites: ATGTGAAATAAATCACAA at -227 (score 6); ATGTGAAATAAATCACAA at -169 (score 6). Genes: ldh (SA0232): L-lactate dehydrogenase (EC:1.1.1.27).
- hmp. Site: TTGTGATTTATTTCACAT at -363 (score 5.7). Genes: hmp (SA0231): Nitric oxide dioxygenase (EC 1.14.12.17).
- frp. Site: TTGTGAAAAATATCACAA at -185 (score 6). Genes: frp (SA2311): NAD(P)H-flavin oxidoreductase.
- ddh. Site: TTGTGATATTTTTCACAA at -39 (score 5.9). Genes: ddh (SA2312): D-lactate dehydrogenase (EC 1.1.1.28).
- arcA-arcB-arcD-arcC-arcR. Site: ATGTGAATATAATCACAT at -79 (score 5.8). Genes: arcA (SA2428): Arginine deiminase (EC 3.5.3.6); arcB (SA2427): Ornithine carbamoyltransferase (EC 2.1.3.3); arcD (SA2426): Arginine/ornithine antiporter ArcD; arcC (SA2425): Carbamate kinase (EC 2.7.2.2); arcR (SA2424): Transcriptional regulator ArcR essential for anaerobic expression of the ADI pathway, Crp/Fnr family.
- ald1. Site: TTGTGAAATTATTCACAA at -38 (score 6.2). Genes: ald1 (SA1272): Alanine dehydrogenase (EC 1.4.1.1).
- adhE. Site: TTGTGAAATAATTCACAA at -39 (score 6.3). Genes: adhE (SA0143): Alcohol dehydrogenase (EC 1.1.1.1), Fe-dependent; Acetaldehyde dehydrogenase (EC 1.2.1.10).
- adh1/adhB. Site: TTGTGAATTAATTCACAT at -306 (score 6). Genes: adh1/adhB (SA0562): Alcohol dehydrogenase (EC 1.1.1.1), Zn-dependent.

Biological process: Energy metabolism
Effector: NADH
Regulator family: Rex
Regulator locus tag: SA1851
Regulog: Rex - Staphylococcaceae
